MNXR199932: thymine-DNA glycosylase

Reaction: 5-formylcytosine + an apyrimidinic site in DNA = a 5-formylcytosine in DNA + H2O
Mass and charge balanced.
EC numbers: 3.2.2.29 (thymine-DNA glycosylase)

The same reaction in each source database:
- MetaCyc RXN-23272: a 5-formylcytosine in DNA + H2O => an apyrimidinic site in DNA + 5-formylcytosine
